MNXR206166: reaction in the MetaNetX namespace

Reaction: diphosphate [side 1] + H(+) [side 1] + AMP [side 1] + (11Z)-octadecenoyl-CoA [side 1] = trans-vaccenic acid [side 2] + ATP [side 1] + CoA [side 1]
Mass and charge balanced. Transport between compartments.

The same reaction in each source database:
- VMH OCT11EFATP: ATP [cytosol] + Coenzyme A [cytosol] + trans-vaccenate [extracellular] => AMP [cytosol] + Diphosphate [cytosol] + 11-octadecenoylcoa [cytosol]
